Curated chemical-gene interactions, Comparative Toxicogenomics Database (part 2 of 2)
Organism: Rattus norvegicus

- dorsomorphin inhibits the reaction [the compound results in decreased expression of ABCC2 mRNA] (PMID 27090119)
- dorsomorphin inhibits the reaction [the compound results in decreased expression of ABCC2 protein] (PMID 27090119)
- [the compound co-treated with Diosgenin] results in increased expression of ABCC2 mRNA (PMID 16105132)
- [the compound co-treated with Spironolactone] results in increased expression of ABCC2 protein (PMID 17686906)
- the compound results in decreased expression of and results in decreased localization of and results in decreased activity of ABCC2 protein (PMID 15843489)
- GW 4064 inhibits the reaction [the compound results in decreased expression of ABCC2 protein] (PMID 27090119)
- N-(2-(4-bromocinnamylamino)ethyl)-5-isoquinolinesulfonamide inhibits the reaction [Chenodeoxycholic Acid inhibits the reaction [the compound results in decreased expression of ABCC2 mRNA]] (PMID 27743861)
- N-(2-(4-bromocinnamylamino)ethyl)-5-isoquinolinesulfonamide inhibits the reaction [Ursodeoxycholic Acid inhibits the reaction [the compound results in decreased expression of ABCC2 mRNA]] (PMID 27743861)
- NR1H4 protein inhibits the reaction [the compound results in decreased expression of ABCC2 mRNA] (PMID 27090119)
- PRKAA1 protein inhibits the reaction [the compound results in decreased expression of ABCC2 mRNA] (PMID 27090119)
- Ursodeoxycholic Acid inhibits the reaction [the compound results in decreased activity of ABCC2 protein] (PMID 15843489)
- Ursodeoxycholic Acid inhibits the reaction [the compound results in decreased expression of ABCC2 mRNA] (PMID 27743861)
- [the compound co-treated with Diosgenin] results in increased expression of ABCC3 mRNA (PMID 16105132)
- [the compound co-treated with Spironolactone] results in increased expression of ABCC3 protein (PMID 17686906)
- the compound promotes the reaction [ABCC3 protein results in increased secretion of acetaminophen glucuronide] (PMID 16554369)
- the compound results in decreased expression of and results in decreased activity of ABCG2 protein (PMID 24945792)
- Fulvestrant inhibits the reaction [the compound results in decreased expression of ABCG2 protein] (PMID 24945792)
- [the compound co-treated with Diosgenin] results in decreased expression of ABCG5 mRNA (PMID 16105132)
- [the compound results in decreased expression of ABCG5 mRNA] which results in decreased secretion of Cholesterol (PMID 12963437)
- [the compound co-treated with Diosgenin] results in decreased expression of ABCG8 mRNA (PMID 16105132)
- [the compound results in decreased expression of ABCG8 mRNA] which results in decreased secretion of Cholesterol (PMID 12963437)
- leupeptin inhibits the reaction [the compound results in decreased expression of AQP8 protein] (PMID 17110522)
- [Gossypol co-treated with Methyltestosterone co-treated with the compound] results in increased expression of BAX mRNA (PMID 15451339)
- [the compound co-treated with Megestrol Acetate] results in decreased expression of BCL11B mRNA (PMID 22085904)
- Dexamethasone promotes the reaction [the compound results in increased expression of C3 mRNA] (PMID 11566438)
- Fulvestrant inhibits the reaction [the compound results in increased expression of C3 mRNA] (PMID 16639590)
- Levonorgestrel inhibits the reaction [the compound results in increased expression of C3 mRNA] (PMID 11566438)
- Medroxyprogesterone Acetate inhibits the reaction [the compound results in increased expression of C3 mRNA] (PMID 11566438)
- Mifepristone inhibits the reaction [Medroxyprogesterone Acetate inhibits the reaction [the compound results in increased expression of C3 mRNA]] (PMID 11566438, 16806946)
- Mifepristone promotes the reaction [the compound results in increased expression of C3 mRNA] (PMID 11566438)
- Progesterone inhibits the reaction [the compound results in increased expression of C3 mRNA] (PMID 11566438)
- trimegestone inhibits the reaction [the compound results in increased expression of C3 mRNA] (PMID 11566438)
- [Gossypol co-treated with Methyltestosterone co-treated with the compound] results in increased expression of CASP3 mRNA (PMID 15451339)
- [Gossypol co-treated with Methyltestosterone co-treated with the compound] results in increased expression of CASP9 mRNA (PMID 15451339)
- [the compound co-treated with Acetylcholine] results in increased activity of [CHRNA4 protein binds to CHRNB2 protein] (PMID 11517245)
- bisphenol A inhibits the reaction [the compound results in decreased expression of CLU mRNA] (PMID 16639590)
- Fulvestrant inhibits the reaction [the compound results in decreased expression of CLU mRNA] (PMID 16639590)
- Genistein promotes the reaction [the compound results in decreased expression of CLU mRNA] (PMID 16639590)
- Cadmium Chloride inhibits the reaction [the compound results in decreased expression of CYP1A1 mRNA] (PMID 23135549)
- [the compound co-treated with Cadmium Chloride] results in decreased expression of CYP1A1 mRNA (PMID 23135549)
- the compound inhibits the reaction [Benzo(a)pyrene results in increased activity of CYP1A1 protein] (PMID 29649501)
- the compound inhibits the reaction [Benzo(a)pyrene results in increased expression of CYP1A1 mRNA] (PMID 29649501)
- the compound inhibits the reaction [Benzo(a)pyrene results in increased expression of CYP1B1 mRNA] (PMID 29649501)
- CYP2B1 protein affects the metabolism of the compound (PMID 16485904)
- [the compound co-treated with NADP] results in decreased activity of CYP2B1 protein (PMID 11805216, 16485904)
- 3,6-dihydroxy-7-fluorocholanoic acid inhibits the reaction [the compound results in decreased expression of CYP7A1 mRNA] (PMID 16487557)
- [the compound co-treated with Diosgenin] results in increased expression of CYP7A1 mRNA (PMID 12963437)
- Ursodeoxycholic Acid inhibits the reaction [the compound results in decreased expression of CYP7A1 mRNA] (PMID 16487557)
- [the compound co-treated with 3,6-dihydroxy-7-fluorocholanoic acid] results in increased expression of CYP8B mRNA (PMID 16487557)
- [the compound co-treated with Ursodeoxycholic Acid] results in increased expression of CYP8B mRNA (PMID 16487557)
- Fulvestrant inhibits the reaction [the compound results in decreased expression of DHH mRNA] (PMID 17109907)
- Benzo(a)pyrene affects the reaction [the compound results in decreased expression of ESR1 protein] (PMID 17583486)
- [the compound co-treated with Triclosan] results in decreased expression of ESR1 mRNA (PMID 23261820)
- Fulvestrant inhibits the reaction [[the compound co-treated with Triclosan] results in decreased expression of ESR1 mRNA] (PMID 23261820)
- Fulvestrant inhibits the reaction [the compound results in decreased expression of ESR1 mRNA] (PMID 19654335)
- Fulvestrant inhibits the reaction [the compound results in decreased expression of ESR1 protein] (PMID 19654335)
- Tretinoin inhibits the reaction [the compound results in decreased expression of ESR1 mRNA] (PMID 17161848)
- [the compound co-treated with Triclosan] results in decreased expression of ESR2 mRNA (PMID 23261820)
- Fulvestrant inhibits the reaction [[the compound co-treated with Triclosan] results in decreased expression of ESR2 mRNA] (PMID 23261820)
- [Gossypol co-treated with Methyltestosterone co-treated with the compound] results in increased expression of FAS mRNA (PMID 15451339)
- [Tetrachlorodibenzodioxin co-treated with the compound] results in increased expression of FOSL1 protein (PMID 8625438)
- [the compound co-treated with epomediol] results in increased activity of GCLM protein (PMID 12071332)
- [the compound co-treated with epomediol] results in increased activity of GGT1 protein (PMID 12071332)
- Chenodeoxycholic Acid inhibits the reaction [the compound results in increased activity of GPT protein] (PMID 27743861)
- Ursodeoxycholic Acid inhibits the reaction [the compound results in increased activity of GPT protein] (PMID 27743861)
- Cadmium Chloride inhibits the reaction [the compound results in decreased expression of GSTA2 mRNA] (PMID 23135549)
- Fulvestrant inhibits the reaction [the compound results in increased expression of IGF1R mRNA] (PMID 23261820)
- Fulvestrant inhibits the reaction [[Triclosan co-treated with the compound] results in increased expression of IGF1R mRNA] (PMID 23261820)
- [Triclosan co-treated with the compound] results in increased expression of IGF1R mRNA (PMID 23261820)
- Fulvestrant inhibits the reaction [the compound results in decreased expression of IHH mRNA] (PMID 17109907)
- the compound affects the reaction [Antigen-Antibody Complex results in increased expression of IL2RA protein] (PMID 29427786)
- [Tetrachlorodibenzodioxin co-treated with the compound] results in increased expression of JUN protein (PMID 8625438)
- [the compound co-treated with Tamoxifen] results in increased expression of LTF protein (PMID 24487097)
- [the compound co-treated with Megestrol Acetate] results in increased expression of MMP12 protein (PMID 22085904)
- [the compound co-treated with Megestrol Acetate] results in increased expression of MMP3 protein (PMID 22085904)
- [the compound co-treated with Megestrol Acetate] results in increased expression of MMP8 protein (PMID 22085904)
- Cadmium Chloride promotes the reaction [the compound results in increased expression of MT1A mRNA] (PMID 23135549)
- the compound promotes the reaction [Cadmium Chloride results in increased expression of MT1A mRNA] (PMID 23135549)
- Cadmium Chloride inhibits the reaction [the compound results in decreased expression of NQO1 mRNA] (PMID 23135549)
- the compound inhibits the reaction [Cadmium Chloride results in decreased expression of NQO1 mRNA] (PMID 23135549)
- 8-Bromo Cyclic Adenosine Monophosphate inhibits the reaction [the compound results in decreased expression of NR1H4 mRNA] (PMID 27743861)
- 8-Bromo Cyclic Adenosine Monophosphate inhibits the reaction [the compound results in decreased expression of NR1H4 protein] (PMID 27743861)
- Chenodeoxycholic Acid inhibits the reaction [the compound results in decreased expression of NR1H4 mRNA] (PMID 27743861)
- Chenodeoxycholic Acid inhibits the reaction [the compound results in decreased expression of NR1H4 protein] (PMID 27743861)
- dorsomorphin inhibits the reaction [the compound results in decreased expression of NR1H4 mRNA] (PMID 27090119)
- dorsomorphin inhibits the reaction [the compound results in decreased expression of NR1H4 protein] (PMID 27090119)
- N-(2-(4-bromocinnamylamino)ethyl)-5-isoquinolinesulfonamide inhibits the reaction [Chenodeoxycholic Acid inhibits the reaction [the compound results in decreased expression of NR1H4 mRNA]] (PMID 27743861)
- N-(2-(4-bromocinnamylamino)ethyl)-5-isoquinolinesulfonamide inhibits the reaction [Ursodeoxycholic Acid inhibits the reaction [the compound results in decreased expression of NR1H4 mRNA]] (PMID 27743861)
- NR1H4 protein inhibits the reaction [the compound results in decreased expression of SLCO1A2 mRNA] (PMID 27090119)
- PRKAA1 protein affects the reaction [the compound results in decreased expression of NR1H4 mRNA] (PMID 27090119)
- PRKAA1 protein affects the reaction [the compound results in decreased expression of NR1H4 protein] (PMID 27090119)
- U 0126 inhibits the reaction [the compound results in decreased expression of NR1H4 mRNA] (PMID 27090119)
- U 0126 inhibits the reaction [the compound results in decreased expression of NR1H4 protein] (PMID 27090119)
- Ursodeoxycholic Acid inhibits the reaction [the compound results in decreased expression of NR1H4 mRNA] (PMID 27743861)
- Ursodeoxycholic Acid inhibits the reaction [the compound results in decreased expression of NR1H4 protein] (PMID 27743861)
- [the compound co-treated with Progesterone] results in increased expression of PGR protein (PMID 14728856)
- Fulvestrant inhibits the reaction [the compound results in increased expression of PGR mRNA] (PMID 19654335)
- Fulvestrant inhibits the reaction [the compound results in increased expression of PGR protein] (PMID 19654335)
- Ursodeoxycholic Acid inhibits the reaction [[the compound co-treated with Progesterone] results in increased expression of PGR protein] (PMID 14728856)
- the compound results in increased phosphorylation of and affects the localization of PRKAA1 protein (PMID 27090119)
- PRKAA1 protein inhibits the reaction [the compound results in decreased expression of SLC10A1 mRNA] (PMID 27090119)
- PRKAA1 protein inhibits the reaction [the compound results in decreased expression of SLCO1A2 mRNA] (PMID 27090119)
- Fulvestrant inhibits the reaction [the compound results in decreased expression of PTCH1 mRNA] (PMID 17109907)
- [the compound co-treated with Tretinoin] results in increased expression of RARB mRNA (PMID 17161848)
- Tretinoin inhibits the reaction [the compound results in decreased expression of RBP1 mRNA] (PMID 17161848)
- Tretinoin inhibits the reaction [the compound results in decreased expression of RXRG mRNA] (PMID 17161848)
- Fulvestrant inhibits the reaction [the compound results in increased expression of S100G mRNA] (PMID 19654335, 23261820)
- Fulvestrant inhibits the reaction [the compound results in increased expression of S100G protein] (PMID 19654335)
- [the compound affects the expression of TRA2B protein] which affects the splicing of SCARB1 mRNA (PMID 17673517)
- 3,6-dihydroxy-7-fluorocholanoic acid inhibits the reaction [the compound results in decreased expression of SLC10A1 mRNA] (PMID 16487557)
- Chenodeoxycholic Acid inhibits the reaction [the compound results in decreased expression of SLC10A1 mRNA] (PMID 27743861)
- epigallocatechin gallate inhibits the reaction [the compound results in decreased expression of SLC10A1 protein] (PMID 23146761)
- N-(2-(4-bromocinnamylamino)ethyl)-5-isoquinolinesulfonamide inhibits the reaction [Chenodeoxycholic Acid inhibits the reaction [the compound results in decreased expression of SLC10A1 mRNA]] (PMID 27743861)
- N-(2-(4-bromocinnamylamino)ethyl)-5-isoquinolinesulfonamide inhibits the reaction [Ursodeoxycholic Acid inhibits the reaction [the compound results in decreased expression of SLC10A1 mRNA]] (PMID 27743861)
- Ursodeoxycholic Acid inhibits the reaction [the compound results in decreased expression of SLC10A1 mRNA] (PMID 16487557, 27743861)
- epigallocatechin gallate inhibits the reaction [the compound results in decreased expression of SLC10A2 mRNA] (PMID 23146761)
- epigallocatechin gallate inhibits the reaction [the compound results in decreased expression of SLC51A mRNA] (PMID 23146761)
- [epigallocatechin gallate co-treated with the compound] results in increased expression of SLC51B mRNA (PMID 23146761)
- 4-(6-bromo-1,3-benzodioxol-5-yl)-3a,4,5,9b-3H-cyclopenta(c)quinoline inhibits the reaction [the compound results in decreased expression of SLCO1A2 protein] (PMID 27090119)
- Chenodeoxycholic Acid inhibits the reaction [the compound results in decreased expression of SLCO1A2 mRNA] (PMID 27743861)
- dorsomorphin inhibits the reaction [the compound results in decreased expression of SLCO1A2 mRNA] (PMID 27090119)
- dorsomorphin inhibits the reaction [the compound results in decreased expression of SLCO1A2 protein] (PMID 27090119)
- Fulvestrant inhibits the reaction [the compound results in decreased expression of SLCO1A2 protein] (PMID 27090119)
- GW 4064 inhibits the reaction [the compound results in decreased expression of SLCO1A2 mRNA] (PMID 27090119)
- Ursodeoxycholic Acid inhibits the reaction [the compound results in decreased expression of SLCO1A2 mRNA] (PMID 27743861)
- Fulvestrant inhibits the reaction [the compound results in decreased activity of TFPI protein] (PMID 15857755)
- Norethindrone Acetate promotes the reaction [the compound results in decreased activity of TFPI protein] (PMID 15857755)
- [the compound co-treated with Megestrol Acetate] results in decreased expression of TNC mRNA (PMID 22085904)
- the compound inhibits the reaction [TNF protein results in increased expression of VCAM1 protein] (PMID 16735947)
- UGT1A1 protein results in increased glucuronidation of the compound (PMID 15921999)
- [the compound co-treated with Spironolactone] results in increased activity of UGT1A7 protein (PMID 17686906)
- [the compound co-treated with Spironolactone] results in increased expression of UGT1A7 protein (PMID 17686906)
- UGT2B1 protein results in increased glucuronidation of the compound (PMID 15921999)
- Ursodeoxycholic Acid promotes the reaction [the compound results in decreased activity of UGT2B1 protein] (PMID 12663690)
- Ursodeoxycholic Acid promotes the reaction [the compound results in decreased expression of UGT2B1 protein] (PMID 12663690)
- UGT2B3 protein results in increased glucuronidation of the compound (PMID 15921999)
- Iron inhibits the reaction [the compound results in increased activity of UROD protein] (PMID 3945969)
- Fulvestrant inhibits the reaction [the compound results in decreased expression of VCAM1 protein] (PMID 16223672)

Effects on cell and tissue processes:
- the compound inhibits the reaction [Chenodeoxycholic Acid results in increased activation of protein kinase A activity], in Hepatocytes, Cells, Cultured (PMID 27743861)
- the compound inhibits the reaction [Ursodeoxycholic Acid results in increased activation of protein kinase A activity], in Hepatocytes, Cells, Cultured (PMID 27743861)
- Chenodeoxycholic Acid inhibits the reaction [the compound results in increased alkaline phosphatase activity], in Serum (PMID 27743861)
- Deoxycholic Acid inhibits the reaction [the compound results in increased alkaline phosphatase activity], in Serum (PMID 27743861)
- dorsomorphin inhibits the reaction [the compound results in increased alkaline phosphatase activity], in Serum (PMID 27090119)
- the compound results in increased alkaline phosphatase activity, in Serum (PMID 27090119, 27743861)
- Ursodeoxycholic Acid inhibits the reaction [the compound results in increased alkaline phosphatase activity], in Serum (PMID 27743861)
- the compound results in increased cAMP biosynthetic process, in Hepatocytes, Cells, Cultured (PMID 27090119)
- the compound results in increased detection of oxidative stress, in Liver (PMID 24486436)
- the compound affects female mating behavior (PMID 28176338)
- the compound results in increased L-aspartate:2-oxoglutarate aminotransferase activity, in Serum (PMID 27743861)
- Ursodeoxycholic Acid inhibits the reaction [the compound results in increased L-aspartate:2-oxoglutarate aminotransferase activity], in Serum (PMID 27743861)
- the compound results in decreased myeloid dendritic cell differentiation, in Dendritic Cells, Spleen (PMID 29428349)
- the compound promotes the reaction [Lipopolysaccharides results in increased myeloid leukocyte activation], in Spleen, Myeloid Cells (PMID 29427786)
- the compound results in increased negative regulation of T cell proliferation, in T-Lymphocytes, Thymus Gland (PMID 29428349)
- the compound results in increased negative regulation of T cell proliferation, in T-Lymphocytes, Spleen (PMID 29428349)
- Clomiphene promotes the reaction [the compound inhibits the reaction [Vitamin K results in increased positive regulation of blood coagulation]], in Blood (PMID 2821645)
- the compound inhibits the reaction [Vitamin K results in increased positive regulation of blood coagulation], in Blood (PMID 2821645)
- the compound results in increased positive regulation of estradiol secretion, in Blood (PMID 28522409)
- the compound results in increased positive regulation of immature T cell proliferation in thymus, in Thymocytes, Thymus Gland (PMID 29428349)
- the compound promotes the reaction [Mitogens results in increased positive regulation of immunoglobulin production], in Spleen, B-Lymphocytes (PMID 29427786)
- the compound affects positive regulation of leukocyte proliferation, in Leukocytes, Spleen (PMID 29428349)
- the compound affects the reaction [Lipopolysaccharides results in increased positive regulation of leukocyte proliferation], in Spleen, Leukocytes (PMID 29427786)
- the compound affects the reaction [Mitogens results in increased positive regulation of leukocyte proliferation], in Spleen, Leukocytes (PMID 29427786)
- the compound inhibits the reaction [Antigen-Antibody Complex results in increased positive regulation of leukocyte proliferation], in Spleen, Leukocytes (PMID 29427786)
- the compound affects the reaction [Lipopolysaccharides results in increased positive regulation of natural killer cell activation], in Spleen, Killer Cells, Natural (PMID 29427786)
- the compound results in decreased positive regulation of organ growth, in Ovary (PMID 28522409)
- the compound results in increased positive regulation of organ growth, in Uterus (PMID 20981862, 27395752, 27473340)
- Fulvestrant inhibits the reaction [the compound results in increased positive regulation of organ growth], in Uterus (PMID 27395752)
- Raloxifene Hydrochloride inhibits the reaction [the compound results in increased positive regulation of organ growth], in Uterus (PMID 27395752)
- Tamoxifen inhibits the reaction [the compound results in increased positive regulation of organ growth], in Uterus (PMID 27395752)
- the compound results in decreased positive regulation of ovarian follicle development, in Ovary (PMID 28522409)
- Estradiol promotes the reaction [the compound results in increased positive regulation of stem cell proliferation], in Prostate, Epithelial Cells, Cells, Cultured (PMID 30387366)
- the compound results in increased positive regulation of stem cell proliferation, in Prostate, Epithelial Cells, Cells, Cultured (PMID 30387366)
- the compound affects the reaction [Antigen-Antibody Complex results in increased positive regulation of T cell activation], in Spleen, T-Lymphocytes (PMID 29427786)
- the compound results in increased positive regulation of T cell proliferation, in CD8-Positive T-Lymphocytes, Spleen (PMID 29428349)
- the compound results in increased positive regulation of T cell proliferation, in Natural Killer T-Cells, Spleen (PMID 29428349)
- [the compound results in decreased sex differentiation] which results in decreased regulation of DNA methylation, in Hippocampus (PMID 30001178)
- [the compound results in decreased sex differentiation] which results in decreased regulation of DNA methylation, in Hypothalamus (PMID 30001178)
- the compound affects the reaction [AHR protein affects regulation of intracellular signal transduction], in Intestine, Small (PMID 23135549)
- [the compound results in decreased sex differentiation] which results in decreased regulation of transcription by RNA polymerase II, in Hippocampus (PMID 30001178)
- [the compound results in decreased sex differentiation] which results in decreased regulation of transcription by RNA polymerase II, in Hypothalamus (PMID 30001178)
- the compound results in increased response to steroid hormone, in Prostate (PMID 30387366)
- [the compound results in increased response to steroid hormone] results in increased susceptibility to [Estradiol co-treated with Testosterone], in Prostate (PMID 30387366)
- the compound results in decreased sex differentiation, in Hippocampus (PMID 30001178)
- the compound results in decreased sex differentiation, in Hypothalamus (PMID 30001178)
- [the compound co-treated with Tamoxifen] results in increased uterine epithelium development, in Uterus (PMID 24487097)
- the compound results in increased uterine epithelium development, in Uterus (PMID 24487097, 27473340)
- [the compound co-treated with Tamoxifen] results in increased uterine gland development, in Uterus (PMID 24487097)
- the compound results in increased uterine gland development, in Uterus (PMID 24487097, 27473340)
- the compound results in increased uterus development, in Uterus (PMID 20981862)

Compound: Ethinyl Estradiol (MeSH D004997)
